(2R,2'R)-beta-carotene-2,2'-diol (cpd34339) in ModelSEED biochemistry

formula C40H56O2, charge 0, mass 568.881; SMILES CC1=C(/C=C/C(C)=C/C=C/C(C)=C/C=C/C=C(C)/C=C/C=C(C)/C=C/C2=C(C)CC[C@H](O)C2(C)C)C(C)(C)[C@@H](O)CC1; InChIKey YNQCUMWYQVISHF-NAYUYCLGSA-N

Synonyms: (2R,2'R)-dihydroxy-all-trans-beta-carotene; (2S,2'S)-beta-carotene-2,2'-diol; (2S,2'S)-dihydroxy-all-trans-beta-carotene

MetaCyc CPD-15034

Formed in:
- 2 NADH + 2 O2 + 2 H+ + beta-Carotene => 2 H2O + 2 NAD + (2R,2'R)-beta-carotene-2,2'-diol (rxn47848)
- NADH + O2 + H+ + (2S)-hydroxy-all-trans-beta-carotene => H2O + NAD + (2R,2'R)-beta-carotene-2,2'-diol (rxn58586)